A lipid-related gene of Rattus norvegicus (LIPID MAPS Proteome Database).

EC Number: 2.7.11.13
Catalytic Activity: ATP + a protein = ADP + a phosphoprotein
Cofactor: Note=Magnesium. ;
Enzyme Regulation: Activated by DAG and phorbol esters
Similarity: Belongs to the protein kinase superfamily. CAMK Ser/Thr protein kinase family
Similarity: Contains 1 PH domain
Similarity: Contains PH domain
Similarity: Contains protein kinase domain
Subcellular Location: Cytoplasm .
KEGG pathways: Rap1 signaling pathway
GO function: ATP binding (IEA); metal ion binding (IEA)
GO process: intracellular signal transduction (IEA)
GO component: ellCcytoplasm (IEA); nucleus (IEA); Fprotein kinase C activity (IEA)
Domains: Diacylglycerol/phorbol-ester binding; Pleckstrin homology domain; Pleckstrin homology-like domain; Protein kinase, ATP binding site; Protein kinase C-like, phorbol ester/diacylglycerol-binding domain; Protein_Kinase_C_mu-related; Protein kinase domain; Protein kinase-like domain; Serine/threonine/dual specificity protein kinase, catalytic domain; Serine/threonine-protein kinase, active site

Name of this entry: Prkd3, protein kinase D3 (Rattus norvegicus).